MNXR199157: reaction in the MetaNetX namespace

Reaction: 5,7,8-Trihydroxy-2-(4-hydroxyphenyl)-2,3-dihydro-4H-chromen-4-one (MNXM1556140) = (2S)-naringenin (MNXM738152)
Not balanced or not checked.

The same reaction in each source database:
- KEGG R13074: Naringenin <=> 5,7,8-Trihydroxy-2-(4-hydroxyphenyl)-2,3-dihydro-4H-chromen-4-one
